# F-type H+-transporting ATPase subunit epsilon
KEGG ortholog K02114
Symbol: ATPF1E, atpC

[Pathways]
- Oxidative phosphorylation (map00190)
- Photosynthesis (map00195)
- Metabolic pathways (map01100)

[Modules]
- F-type ATPase, prokaryotes and chloroplasts (M00157)

[Functional classification]
- KEGG Orthology (KO) > Brite Hierarchies > Protein families: metabolism > Photosynthesis proteins
- Photosynthesis proteins > Photosystem and electron transport system > F-type ATPase [OT]

[Genes in model organisms]
- Arabidopsis thaliana (thale cress): atpE
- Escherichia coli K-12 MG1655: atpC
- Bacillus subtilis subsp. subtilis 168: atpC
- Oryza sativa japonica (Japanese rice): atpE
- Mycobacterium tuberculosis H37Rv: atpC
- Pseudomonas aeruginosa PAO1: atpC
- Synechocystis sp. PCC 6803: atpE

[Cross-references]
- COG: COG0355
- TC: 3.A.2.1

[References]
- Kanazawa H et al. Nucleotide sequence of the genes for beta and epsilon subunits of proton-translocating ATPase from Escherichia coli. Biochem Biophys Res Commun 105:1257-64 (1982) PMID:6285901
